MNXR169244: reaction in the MetaNetX namespace

Reaction: 2 leukotriene A4 (MNXM1371766) + O2 (MNXM735438) + 2 H2O (WATER) = 2 lipoxin B4 (MNXM727336)
Mass and charge balanced.

The same reaction in each source database:
- Rhea 48588: 2 leukotriene A4 + O2 + 2 H2O = 2 lipoxin B4
